Curated chemical-gene interactions, Comparative Toxicogenomics Database
Organism: Mus musculus

Effects on cell and tissue processes:
- [[LEPR protein affects the susceptibility to Arsenic] which affects metabolic process] which affects the abundance of the compound, in Plasma (PMID 37131019)

Compound: 3,5-di-tert-butyl-4-hydroxybenzaldehyde (MeSH C513957)
